Organism: Bos taurus
Type: enzyme
General function: Involved in receptor activity

Associated metabolites
Progesterone

Protein: Progestin and adipoQ receptor family member VII (gene PAQR7, UniProt Q2T9S9, BMDBP01632)